Ortholog: MFS transporter, AAHS family, cis,cis-muconate transporter
KEGG ortholog K08196
Symbol: mucK

Functional classification
* KEGG Orthology (KO) > Brite Hierarchies > Protein families: signaling and cellular processes > Transporters
* Transporters > Major facilitator superfamily (MFS) > Organic acid transporters > Aromatic acid:H+ symporter (AAHS) family

Genes in model organisms
* Pseudomonas aeruginosa PAO1: mucK

Cross-references
* COG: COG2814
* TC: 2.A.1.15.4
